# LGR6-RSPO3 complex

Organism: Homo sapiens
Source: CORUM
Cell line: HEK293 cells
Purification: confocal microscopy
Reference: PMID 22615920

LGR6 (leucine-rich repeat containing, G protein-coupled receptor 6) is a member of the rhodopsin-like seven transmembrane domain receptor superfamily. LGR6 binds and responds to R-spondins 1-3 with high affinity to enhance Wnt/beta-catenin signaling through increased LRP6 phosphorylation. Similar to LGR4 and LGR5, LGR6 is not coupled to heterotrimeric G proteins or to beta-arrestin following R-spondin stimulation. Overexpression of wild-type LGR6 in HeLa cells leads to increased cell migration following co-treatment with R-spondin 1 and Wnt3a when compared to vector control cells or cells overexpressing the loss-of-function mutant. LGR6 is a high affinity receptor for R-spondins 1-3 and potentially functions as a tumor suppressor despite its positive effect on Wnt/beta-catenin signaling (PMID: 22615920).

Subunits (2):
- LGR6 (leucine rich repeat containing G protein-coupled receptor 6): Leucine-rich repeat-containing G-protein coupled receptor 6
- RSPO3 (R-spondin 3): R-spondin-3

Functions: G protein-coupled receptor signaling pathway; regulation of Wnt signaling pathway
Disease: LGR6 was found as one of the novel genes mutated in colon cancer through total exon sequencing and its promoter region is hypermethylated in 20-50% of colon cancer cases. Functional and expression analysis of three somatic mutations identified in colon cancer samples indicates that one mutant fails to bind and respond to R-spondin (loss-of-function), but the other two have no significant effect on receptor function (PMID: 22615920).
